Nucleoli;Plasma membrane
Organism: Homo sapiens
Source: HPA subcellular, main location

Members (6):
1. C18orf21, DOCK4, MMP24, NT5C1B, PECAM1, TAPBP